Regulon: Glycine regulon
Organism: Brucella melitensis 16M
Source: RegPrecise 3
Regulator type: RNA regulatory element
Size: 3 genes in 1 operons
Method: comparative genomics reconstruction; positions are relative to the first gene's start codon
Biological process: Glycine metabolism
Effector: Glycine
Regulator family: RF00504
Regulog: Glycine - Rhizobiales

Regulated operons:
- gcvT-gcvH-gcvP. Element: GTCTGTTTGCGGGAG... at -231 (score 48.6); AAGACAACTCTGGAA... at -148 (score 49.7). Genes: gcvT (BMEII0559): Aminomethyltransferase (glycine cleavage system T protein) (EC 2.1.2.10); gcvH (BMEII0560): Glycine cleavage system H protein; gcvP (BMEII0561): Glycine dehydrogenase [decarboxylating] (glycine cleavage system P1 protein) (EC 1.4.4.2) / Glycine dehydrogenase [decarboxylating] (glycine cleavage system P2 protein) (EC 1.4.4.2).
